Scytalone (cpd00578) in ModelSEED biochemistry

formula C10H10O4, charge 0, mass 194.0; SMILES O=C1C[C@@H](O)Cc2cc(O)cc(O)c21; InChIKey RTWVXIIKUFSDJB-ZETCQYMHSA-N

Synonyms: 3,4-Dihydro-3,6,8-trihydoroxy-1(2H)-napthalenone

KEGG C00779; MetaCyc CPD-56

Consumed in:
- NADP + Scytalone => NADPH + H+ + 1,3,6,8-Naphthalenetetrol (rxn02079, EC 1.1.1.252)
- Scytalone => H2O + 1,3,8-Naphthalenertriol (rxn02080, EC 4.2.1.94)